Organism: Lactococcus lactis subsp. cremoris (strain SK11)

Sub-pathway: S-adenosyl-L-methionine from L-methionine
Step 1 of 1: S-adenosylmethionine synthase, gene metK (LACR_2161), UniProt Q02WN8, EC 2.5.1.6
  L-methionine + ATP + H2O = S-adenosyl-L-methionine + phosphate + diphosphate [RHEA:21080]
  Cofactors: Mg(2+), K(+)
  Location: Cytoplasm
  Function: Catalyzes the formation of S-adenosylmethionine (AdoMet) from methionine and ATP. The overall synthetic reaction is composed of two sequential steps, AdoMet formation and the subsequent tripolyphosphate hydrolysis which occurs prior to release of AdoMet from the enzyme.
  Evidence for the pathway: by sequence model

Pathway: S-adenosyl-L-methionine biosynthesis (amino-acid biosynthesis) in Lactococcus lactis subsp. cremoris (strain SK11).
